# AT1G28590, GDSL esterase/lipase (Arabidopsis thaliana)

Lipid-related gene in the LIPID MAPS Proteome Database (LMP010256). Gene ID 839759. UniProt Q8RXT9.

Synonyms: F1K23.17; F1K23_17
Alternate names: GDSL esterase/lipase
EC Number: 3.1.1.-
Similarity: Belongs to the 'GDSL' lipolytic enzyme family. {ECO:0000305}.
Subcellular Location: Secreted {ECO:0000305}.
BioCyc pathways: sinapate ester biosynthesis
GO function: hydrolase activity, acting on ester bonds (IEA)
GO process: lipid catabolic process (IEA)
GO component: extracellular region (IEA)
Domains: Lipase, GDSL